Tricarboxylic acid cycle in Novosphingobium aromaticivorans (strain ATCC 700278 / DSM 12444 / CCUG 56034 / CIP 105152 / NBRC 16084 / F199)

Class: Carbohydrate metabolism

Sub-pathway: succinate from succinyl-CoA (ligase route)
Step 1 of 1: Succinate--CoA ligase [ADP-forming] subunit beta, gene sucC (Saro_3170), UniProt Q2G3G8, EC 6.2.1.5
  succinyl-CoA + ADP + phosphate => succinate + ATP + CoA [RHEA:17661]
  succinyl-CoA + GDP + phosphate => GTP + succinate + CoA [RHEA:22120]
  Cofactors: Mg(2+)
  Function: Succinyl-CoA synthetase functions in the citric acid cycle (TCA), coupling the hydrolysis of succinyl-CoA to the synthesis of either ATP or GTP and thus represents the only step of substrate-level phosphorylation in the TCA. The beta subunit provides nucleotide specificity of the enzyme and binds the substrate succinate, while the binding sites for coenzyme A and phosphate are found in the alpha subunit.
  Evidence for the pathway: by sequence model
